Organism: Corynebacterium jeikeium K411
Source: RegPrecise 3
Regulator type: RNA regulatory element
Size: 1 genes in 1 operons
Method: comparative genomics reconstruction; positions are relative to the first gene's start codon

Regulated operons:
- ykoY. Element: GTCGGCAGTTGGAGG... at -186 (score 49.7). Genes: ykoY (jk1125): Membrane protein TerC, possibly involved in tellurium resistance.

Regulon: yybP-ykoY regulon
Regulator family: RF00080
Regulog: yybP-ykoY - Corynebacteriaceae
